cytochrome c oxidase cbb3-type subunit I
KEGG ortholog K00404
Symbol: ccoN
EC: 7.1.1.9

Pathways
Oxidative phosphorylation (map00190)
Metabolic pathways (map01100)
Two-component system (map02020)

Modules
Cytochrome c oxidase, cbb3-type (M00156)

Functional classification
Enzymes > 7. Translocases > 7.1  Catalysing the translocation of protons > 7.1.1  Linked to oxidoreductase reactions > 7.1.1.9  cytochrome-c oxidase

Genes in model organisms
Pseudomonas aeruginosa PAO1: ccoN1, ccoN2, PA1856, PA4133

Cross-references
COG: COG3278
GO: 0004129
TC: 3.D.4.3

References
Thony-Meyer L et al. The ccoNOQP gene cluster codes for a cb-type cytochrome oxidase that functions in aerobic respiration of Rhodobacter capsulatus. Mol Microbiol 14:705-16 (1994) PMID:7891558
